Candidate Homo sapiens genes, from OCR of the figure and alias matching: LINC01234, MAGEA3, HULC, USP22, ABCC1, SIRT1, KEAP1, H19, PSEN1, MIR675, MALAT1, LINC00160, PIK3R3, FOXD1-AS1, TMEM9, NEAT1, SNHG1, SLC3A2, SNHG3, PTEN, GSKIP

Caption: Diagram of the mechanism of lncRNA mediating chemotherapy resistance. Part of the mechanism is related to microRNAs, and part is related to Akt pathway. The promotion arrow in the panel refers to the promotion of drug resistance to the corresponding chemotherapeutic drug, and the inhibition arrow refers to the increase of the sensitivity to the chemotherapy drug.
Paper: Targeting Long Non-Coding RNAs in Hepatocellular Carcinoma: Progress and Prospects. Xinrong Lin, et al. Front Oncol. 2021;11:670838. PMC8267409, F1
Pathway figure: Targeting Long Non-Coding RNAs in Hepatocellular Carcinoma: Progress and Prospects
